A KEGG ortholog group

[Diseases]
* Hereditary angioedema (H01006)

[Functional classification]
* KEGG Orthology (KO) > Brite Hierarchies > Protein families: metabolism > Glycosyltransferases
* Glycosyltransferases > Unclassified > Sulfotransferases

Name of this ortholog: [heparan sulfate]-glucosamine 3-sulfotransferase 6
KEGG ortholog K09679
Symbol: HS3ST6
EC: 2.8.2.-

[Genes in model organisms]
* Homo sapiens (human): HS3ST6
* Mus musculus (house mouse): Hs3st6
* Rattus norvegicus (rat): Hs3st6
* Danio rerio (zebrafish): si:dkey-121b10.7

[Cross-references]
* GO: 0008467

[References]
* Xu D et al. Characterization of heparan sulphate 3-O-sulphotransferase isoform 6 and its role in assisting the entry of herpes simplex virus type 1. Biochem J 385:451-9 (2005) PMID:15303968
